SUGCT (Homo sapiens): relations recorded in Comparative Toxicogenomics Database

SUGCT is affected by Aflatoxin B2 alpha [PMID 30157460]; Lasiocarpine [PMID 32234424, 35690182]; N-Nitrosopyrrolidine [PMID 32234424, 35690182]; O-methyleugenol [PMID 32234424, 35690182]; aflatoxin B1 [PMID 22100608, 30157460, 32234424, 35690182]; aristolochic acid A [PMID 33212167]; avobenzone [PMID 31016361]; benzo[a]pyrene [PMID 20106945, 21632981, 26238291, 32234424, 35690182]; benzo[a]pyrene diol epoxide I [PMID 20382639, 26238291]; bis(2-chloroethyl) sulfide [PMID 25102026]; bisphenol A [PMID 31601247]; cadmium atom [PMID 35301059]; chloropicrin [PMID 26352163]; cisplatin [PMID 27392435]; copper(II) sulfate [PMID 19549813]; cyclosporin A [PMID 20106945, 25562108]; ethyl methanesulfonate [PMID 23649840]; formaldehyde [PMID 23649840]; lead(0) [PMID 19921347]; methyl methanesulfonate [PMID 23649840]; naphthoquinone [PMID 23811387]; paracetamol [PMID 29067470, 29246445]; propanal [PMID 26079696]; quercitrin [PMID 25193878]; toluene [PMID 28245982].
SUGCT is affected by triclosan [PMID 30510588]; urethane [PMID 28818685]; valproic acid [PMID 23179753, 25979313, 26272509, 27188386, 29154799, 29501571]; zoledronic acid [PMID 24714768].